GntR regulon
Citrobacter koseri ATCC BAA-895, RegPrecise 3

Biological process: Gluconate utilization
Effector: Gluconate
Regulator family: LacI
Regulator locus tag: CKO_04857
Regulog: GntR - Enterobacteriales
Regulator type: Transcription factor
Regulation mode: repressor
Size: 8 genes in 4 operons
Method: comparative genomics reconstruction; positions are relative to the first gene's start codon

Regulated operons:
- gntT. Sites: ATATGTTACCCGTATCATTC at -178 (score 6); CGACGTTACCCATAACAAAT at -37 (score 4.9). Genes: gntT (CKO_04836): High-affinity H+/gluconate symporter.
- edd-eda. Site: TTATTTTACCGGTAACATGA at -211 (score 6.3). Genes: edd (CKO_01115): 6-phosphogluconate dehydratase (EC 4.2.1.12); eda (CKO_01116): 2-keto-3-deoxygluconate 6-phosphate aldolase (EC 4.1.2.14).
- gntK-gntU. Sites: CAATGTTACCGATAACAGTT at -101 (score 6.4); AACAGTTACCCGTAACAATT at -88 (score 5.6). Genes: gntK (CKO_04856): Thermoresistant gluconokinase (EC 2.7.1.12); gntU (CKO_04855): Low-affinity gluconate transporter.
- idnO-uhpC-idnR. Site: TACAGTTACGCGTAACAGCT at -39 (score 4.8). Genes: idnO (CKO_02793): Gluconate 5-dehydrogenase (EC 1.1.1.69); uhpC (CKO_02792): Predicted sugar-phosphate permease; idnR (CKO_02791): L-idonate utilization transcriptional regulator IdnR, LacI family.
